Pathway figure: Non-nociceptive roles of opioids in the CNS: opioids’ effects on neurogenesis, learning, memory and affect
Paper: Non-nociceptive roles of opioids in the CNS: opioids’ effects on neurogenesis, learning, memory and affect. Cherkaouia Kibaly, et al. Nat Rev Neurosci. 2019 Jan;20(1):5-18. PMC6736526, Fig. 3 |
Text mining of the figure suggests these Homo sapiens genes: NEUROD1, PROX1, NOTCH1, CA3

Caption: a | The subgranuίar zone (SGZ) of the dentate gyrus (DG) provides a unique microenvironment where adult neural stem and progenitor cells (NSPCs) undergo several consecutive developmental stages characterized by different cell types. NSPCs are derived from embryonic stem cells that survived in the adult SGZ. NSPCs self-renew and include type 1 radiaί-gίia-ίike (RGL) stem cells, which give rise to intermediate progenitor cells type 2a and 2b. These type 2 cells can generate type 3 progenitors (neuroblasts), which are capable of differentiating into immature neurons. During maturation, immature neurons become granule neurons and are functionally integrated into the DG pre-existing circuit. Type 2b and type 3 cells, immature and mature neurons, express the transcription factors NeuroD1 and Prox1, which are specific to granule cell development. Notch 1 promotes astroglial but not neuronal differentiation. b | μ-Opioid peptide receptor (MOP) agonists (such as morphine) inhibit NSPC proliferation mainly by slowing the cell cycle G2/M phase transition (prolonged S phase) in mouse embryonic NSPCs, though details regarding the mechanism remain elusive. Other pathways leading to stagnating proliferation (indicated by the dashed arrow and question mark) might exist. Morphine induces extraceίίuίar-signaί-reguίated kinase (ERK) phosphorylation in a PKCε-dependent manner, and the activated ERK in turn phosphorylates TRBP, which is a stabilizer of Dicer, the essential enzyme for microRNA maturation. The mature miR-181a-5p then inhibits the transcription factor Prox1, an inhibitor of another transcription factor, Notch1. Thus, increased Notch1 expression mediates the inhibition of neuronal differentiation. The inhibition of neurogenic differentiation 1 (NeuroD1) phosphorylation is another pathway by which morphine affects the transition of NSPCs into immature neurons in adult mice. It is inferred that although both morphine and fentanyl affect NeuroD1 phosphorylation by inhibiting CaMKIIα, a crucial enzyme that catalyses NeuroD1 phosphorylation, fentanyl was able to activate NeuroD1 via the β-arrestin-ERK-miR-190 pathway, thus reflecting the biased antagonism of MOP agonists. Involvement of this pathway has been demonstrated only in cultured primary neurons.
